EC 3.1.1.74: cutinase (BRENDA) (part 3 of 10)
Reaction: cutin + H2O = 2 cutin monomers
Inhibitors (-) in Thermobifida fusca: Ba2+ (inhibits isozyme Tfu 0882 7%) [Chen 2010]; Ca2+ (inhibits isozyme Tfu 0882 28% and isozyme Tfu 0883 18% at 1 mM) [Chen 2010]; Cr3+ (inhibits isozyme Tfu 0882 89% and isozyme Tfu 0883 90% at 1 mM) [Chen 2010]; Fe2+ (inhibits isozyme Tfu 0882 45% and isozyme Tfu 0883 36% at 1 mM) [Chen 2010]; Hg2+ (inhibits isozyme Tfu 0882 and isozyme Tfu 0883 completely at 1 mM) [Chen 2010]; Mg2+ (inhibits isozyme Tfu 0882 34%) [Chen 2010]; Ni2+ (inhibits 7% at 1 mM) [Chen 2010]; Pb2+ (inhibits isozyme Tfu 0882 48% and isozyme Tfu 0883 52% at 1 mM) [Chen 2010]; Zn2+ (inhibits isozyme Tfu 0882 50% and isozyme Tfu 0883 56% at 1 mM) [Chen 2010]; 1-Heptanol (27% inhibition at 40% v/v; 28% inhibition at 40% v/v) [Hegde 2013]; 1-Hexanol (68% inhibition at 40% v/v; 86% inhibition at 40% v/v) [Hegde 2013]; AgNO3 (90% inhibition at 1 mM; 93% inhibition at 1 mM) [Hegde 2013]; BaCl2 (14% inhibition at 1 mM; 8% inhibition at 1 mM) [Hegde 2013]; Benzene (77% inhibition at 40% v/v; 79% inhibition at 40% v/v) [Hegde 2013]; butanol (10% inhibition at 40% v/v; 17% inhibition at 40% v/v) [Hegde 2013]; CrCl2 (99% inhibition at 1 mM; 99% inhibition at 1 mM) [Hegde 2013]; CuSO4 (26% inhibition at 1 mM; 32% inhibition at 1 mM) [Hegde 2013]; deoxycholate (24% inhibition at 10 mM; 25% inhibition at 10 mM) [Hegde 2013]; Dichloromethane (61% inhibition at 40% v/v; 74% inhibition at 40% v/v) [Hegde 2013]; diethyldicarbonate (54% inhibition at 1 mM; 56% inhibition at 1 mM) [Hegde 2013]; FeSO4 (55% inhibition at 1 mM; 55% inhibition at 1 mM) [Hegde 2013]; hexyl acetate (63% inhibition at 40% v/v; 83% inhibition at 40% v/v) [Hegde 2013]; HgCl2 (99% inhibition at 1 mM; 99% inhibition at 1 mM) [Hegde 2013]; methanol (8% inhibition at 40% v/v) [Hegde 2013]; MgCl2 (15% inhibition at 1 mM; 8% inhibition at 1 mM) [Hegde 2013]; no or poor inhibition by tetrahydrofuran, n-hexane, methanol, ethanol, acetone, and acetonitrile at 40% v/v, or by 10 mM sodium deoxycholate and 1 mM EDTA; no or poor inhibition by tetrahydrofuran, triethylamine, ethanol, acetone, and acetonitrile at 40% v/v, or by 10 mM sodium deoxycholate and 1 mM EDTA [Hegde 2013]; n-hexane (10% inhibition at 40% v/v) [Hegde 2013]; PbCl2 (53% inhibition at 1 mM; 54% inhibition at 1 mM) [Hegde 2013]; PMSF (48% inhibition at 1 mM; 59% inhibition at 1 mM) [Hegde 2013]; RbCl (93% inhibition at 1 mM; 95% inhibition at 1 mM) [Hegde 2013]; SDS (30% inhibition at 1 mM; 9% inhibition at 1 mM) [Hegde 2013]; triethylamine (24% inhibition at 40% v/v) [Hegde 2013]
Inhibitors (-) in Thermobifida fusca: Triton X-100 (35% inhibition at 1 mM; 55% inhibition at 1 mM) [Hegde 2013]; Tween-20 (28% inhibition at 1 mM; 35% inhibition at 1 mM) [Hegde 2013]; Tween-80 (24% inhibition at 1 mM; 60% inhibition at 1 mM) [Hegde 2013]; Urea (17% inhibition at 1 mM; 30% inhibition at 1 mM) [Hegde 2013]; ZnSO4 (59% inhibition at 1 mM; 65% inhibition at 1 mM) [Hegde 2013]; guanidine hydrochloride [Hegde 2014]; structure comparisons of isozymes Cut1 and Cut2 during denaturation and unfolding, overview; structure comparisons of isozymes Cut1 and Cut2 during denaturation and unfolding, overview [Hegde 2014]; Urea [Hegde 2014]
KM in Thermobifida fusca: 0.505 mM for 4-nitrophenyl butyrate (pH 8.0, 60°C, isozyme Tfu 0883) [Chen 2010]; 0.673 mM for 4-nitrophenyl butyrate (pH 8.0, 60°C, isozyme Tfu 0882) [Chen 2010]; Michaelis-Menten kinetics [Hegde 2013]; 0.167 mM for 4-nitrophenyl acetate (pH and temperature not specified in the publication) [Chen 2013]
kcat in Thermobifida fusca: 483 s-1 for 4-nitrophenyl butyrate (pH 8.0, 60°C, isozyme Tfu 0882) [Chen 2010]; 742 s-1 for 4-nitrophenyl butyrate (pH 8.0, 60°C, isozyme Tfu 0883) [Chen 2010]; 39.5 s-1 for 4-nitrophenyl acetate (pH and temperature not specified in the publication) [Chen 2013]
kcat/KM in Thermobifida fusca: 150 mM-1 s-1 for 4-nitrophenyl butyrate (pH 8.0, 60°C, isozyme Tfu 0883) [Chen 2010]; 700 mM-1 s-1 for 4-nitrophenyl butyrate (pH 8.0, 60°C, isozyme Tfu 0882) [Chen 2010]; 1350 mM-1 s-1 for 4-nitrophenyl butyrate (pH 8.0, 50°C) [Hegde 2013]; 2840 mM-1 s-1 for 4-nitrophenyl butyrate (pH 8.0, 50°C) [Hegde 2013]
Specific activity in Thermobifida fusca: 0.218 µmol/min/mg (pH 8.0, 50°C, purified recombinant His-tagged enzyme, 4-nitrophenyl (16-methyl sulfoyl ester) hexadecanoate) [Hegde 2013]; 0.395 µmol/min/mg (pH 8.0, 50°C, purified recombinant His-tagged enzyme, 4-nitrophenyl (16-methyl sulfone ester) hexadecanoate) [Hegde 2013]; 542.5 µmol/min/mg (pH 8.0, 50°C, purified recombinant His-tagged enzyme, substrate 4-nitrophenyl butyrate) [Hegde 2013]; 643.4 µmol/min/mg (pH 8.0, 50°C, purified recombinant His-tagged enzyme, substrate 4-nitrophenyl butyrate) [Hegde 2013]; 446.2 µmol/min/mg (purified recombinant alpha-hemolysin-enzyme, substrate 4-nitrophenyl butyrate, pH 8.0, 50°C) [Su 2012]
Function in Thermobifida fusca: structure analysis, structure comparisons of isozymes Cut1 and Cut2 during denaturation and unfolding, homology modeling, overview [Hegde 2014]; the enzyme has a Ser130-His208-Asp176 catalytic triad in which Ser130 is critical to the hydrolytic activity [Su 2013]; evolution (cutinases are serine hydrolases that belong to the alpha/beta-hydrolase superfamily, which is divided into 2 eukaryotic and one prokaryotic subgroup, phylogenetic tree, overview. They possess a classical Ser-His-Asp catalytic triad, in which the catalytic serine is exposed to solvent. Because cutinases lack the hydrophobic lid that covers the active site serine in true lipases, the cutinase active site is large enough to accommodate the high-molecular-weight substrate cutin, and some of them can also hydrolyse high-molecular-weight synthetic polyesters) [Chen 2013]; the enzyme possesses a classical Ser-His-Asp catalytic triad, in which the catalytic serine is exposed to solvent [Chen 2013]; a search algorithm that allows the in silico identification of PET hydrolase gene candidates from genomes and metagenomes is developed. 504 novel possible enzyme candidates in the UniProtKB and nonredundant RefSeq databases and the metagenomic database available in the NCBI database are identified [Danso 2018]; physiological function (expression of cutinase fused to pelB signal peptide in a secB knockout strain, defective in type II secretion pathway, still leads to accumulation of cutinase in the culture medium. The phospholipid hydrolase activity of pelB-cutinase plays a role in its extracellular production) [Su 2015]
Expression in Thermobifida fusca: up-regulated (increased enzyme production in strain WSH03-11 by induction with cutin, cutin hydrolysis monomers, and some lipids, e.g. tomato peel) [Chen 2013]
Localisation in Thermobifida fusca: extracellular [Su 2013, Chen 2013, Su 2012]
Source tissue in Thermobifida fusca: fermentation conditions for cutinase production with a mutant of Thermobifida fusca ATCC 27730 are studied [Du 2007]
Variants in Thermobifida fusca: I218A (engineering by site-directed mutagenesis modifying the active site, the mutant cutinase shows increased activity on polyester substrates. Mutation I218A creates space, activity on poly(ethylene terephthalate) is increased compared to the wild-type enzyme, with considerably higher hydrolysis efficiency) [Silva 2011]; T101A/Q132A (engineering by site-directed mutagenesis modifying the active site, the mutant cutinase shows increased activity on polyester substrates. The double mutation Q132A/T101A both creates space and increases hydrophobicity. The activity of the double mutant on the soluble substrate p-nitrophenyl butyrate increased 2fold compared to wild-type cutinase, while on poly(ethylene terephthalate) the double mutant exhibits considerably higher hydrolysis efficiency) [Silva 2011]; S130A (site-directed mutagenesis, catalytically inactive active site mutant, which is mostly located in the cytoplasm. Compared to the cells expressing the inactive cutinase mutant S130A, the cells expressing the truncated cutinase show increased membrane permeability and irregular morphology) [Su 2013]; generation of a fusion protein, fusing cellobiohydrolase Is from Thermobifida fusca cellulase Cel6A (CBMCel6A) and Cellulomonas fimi cellulase CenA (CBMCenA), separately, to Thermobifida fusca cutinase. Both fusion proteins display catalytic properties and pH stabilities similar to those of Thermobifida fusca cutinase. Addition of pectinase enhances the cotton fiber binding activities of cutinase-CBMCel6A and cutinase-CBMCenA by 40%, and 45%, respectively. A dramatic increase of up to 3fold is observed in the amount of fatty acids released from cotton fiber by the combination of cutinase-CBM fusion proteins with pectinase [Chen 2013]; W86L (site-directed mutagenesis, the mutant exhibits an improvement in binding and catalytic efficiency of 1.4fold toward PET fiber compared with the wild-type enzyme) [Chen 2013]; W86Y (site-directed mutagenesis, the mutant exhibits an improvement in binding and catalytic efficiency of 1.5fold toward PET fiber compared with the wild-type enzyme) [Chen 2013]; S130A (catalytically inactive) [Su 2015]
Subunits in Thermobifida fusca: monomer (1 * 29000, isozymes Tfu 0882 and Tfu 0883, SDS-PAGE, 1 * 29220, isozyme Tfu 0882, sequence calculation, 1 * 28997, isozyme Tfu 0883, sequence calculation) [Chen 2010]; structure analysis, structure comparisons of recombinant isozymes Cut1 and Cut2 during denaturation and unfolding, overview [Hegde 2014]
Molecular weight in Thermobifida fusca: 28997 Da (1 * 29000, isozymes Tfu 0882 and Tfu 0883, SDS-PAGE, 1 * 29220, isozyme Tfu 0882, sequence calculation, 1 * 28997, isozyme Tfu 0883, sequence calculation) [Chen 2010]; 29000 Da (1 * 29000, isozymes Tfu 0882 and Tfu 0883, SDS-PAGE, 1 * 29220, isozyme Tfu 0882, sequence calculation, 1 * 28997, isozyme Tfu 0883, sequence calculation) [Chen 2010]; 29220 Da (1 * 29000, isozymes Tfu 0882 and Tfu 0883, SDS-PAGE, 1 * 29220, isozyme Tfu 0882, sequence calculation, 1 * 28997, isozyme Tfu 0883, sequence calculation) [Chen 2010]; 32000 Da (recombinant isozymes Tfu 0882 and Tfu 0883, gel filtration) [Chen 2010]
pH optimum in Thermobifida fusca: 8 (assay at) [Chen 2010, Hegde 2014]; 7 (assay at) [Herrero Acero 2011]; 8 [Hegde 2013]; 8 (recombinant alpha-hemolysin-enzyme) [Su 2012]
pH range in Thermobifida fusca: 6.8-9 (activity range) [Hegde 2013]; 8 [Hong 2019]
Temperature optimum in Thermobifida fusca: 60 °C [Chen 2010]; 25 °C (assay at) [Herrero Acero 2011, Hegde 2014]; 55 °C [Hegde 2013]; 60 °C (wild-type enzyme) [Su 2012]; 70 °C (recombinant alpha-hemolysin-enzyme) [Su 2012]
Temperature range in Thermobifida fusca: 40-80 °C (activity range) [Hegde 2013]; 30-50 °C [Hong 2019]
pH stability in Thermobifida fusca: 4-11 (purified recombinant alpha-hemolysin-cutinase retains more than 90% of its maximal activity after incubation at 37°C for 24 h in this pH range, which is superior to that of wild-type cutinase) [Su 2012]
Thermal stability in Thermobifida fusca: 37 °C (purified recombinant enzyme, residual activity is over 75% after 125 h) [Hegde 2013]; 55 °C (purified recombinant enzyme, residual activity is over 38% after 125 h) [Hegde 2013]; 37 °C (purified recombinant alpha-hemolysin-cutinase retains more than 90% of its maximal activity after incubation at pH 4.0-11.0 for 24 h, which is superior to that of wild-type cutinase) [Su 2012]
Organic solvents in Thermobifida fusca: stability of the cutinase in different organic solvents. The cutinase isozymes are incubated with 75% v/v of organic solvent in assay buffer at 20°C for 18 h, overview [Chen 2010]
Cloning in Thermobifida fusca: expression of cutinase isozymes Tfu 0882 and Tfu 0883 in Escherichia coli strain BL21(DE3) [Chen 2010]; gene cut1, recombinant expression of C-terminally His6-tagged enzyme in Escherichia coli strain BL21(DE3), secretion into periplasm and medium, method development and optimization for process for large-scale production of cutinase in soluble form [Hegde 2013]; gene cut2, recombinant expression of C-terminally His6-tagged enzyme in Escherichia coli strain BL21(DE3), secretion into periplasm and medium, method development and optimization for process for large-scale production of cutinase in soluble form [Hegde 2013]; recombinant expression of C-terminally His-tagged wild-type and mutant cutinase lacking the signal peptide sequence in Escherichia coli strain BL21(DE3), the enzyme is mostly secreted to the medium. Compared to the cells expressing the inactive cutinase mutant S130A, the cells expressing the truncated cutinase show increased membrane permeability and irregular morphology [Su 2013]; recombinant expression via type II secretory system in Escherichia coli strain BL21(DE3), the protein accumulates in the periplasmic space. The alpha-hemolysin secretion system can export target proteins directly from cytoplasm across both cell membrane of Escherichia coli to the culture medium and is therefore used for expression of the extracellular enzyme, method optimization for large-scale industrial production, overview [Su 2012]; expression in Escherichia coli [Su 2015]
Purification in Thermobifida fusca: recombinant cutinase isozymes Tfu 0882 and Tfu 0883 from Escherichia coli strain BL21(DE3) [Chen 2010]; recombinant C-terminally His6-tagged enzyme from Escherichia coli strain BL21(DE3) culture supernatant by nickel affinity chromatography to homogeneity [Hegde 2013]; recombinant C-terminally His-tagged wild-type and mutant cutinases lacking the signal peptide sequence 1.9fold from Escherichia coli strain BL21(DE3) culture supernatant by ammonium sulfate fractionation and nickel affinity chromatography [Su 2013]; recombinant extracellular enzyme 2.0fold from culture supernatant by ammonium sulfate precipitation and two different steps of anion exchange chromatography [Su 2012]
Application in Thermobifida fusca: synthesis (application of enginered mutant T101A/Q132A/I218A in synthetic fiber biotransformation) [Silva 2011]; industry (the enzyme is mainly utilized in textile industry) [Su 2012]; industry (use of enzyme preadsorbed on cotton to esterify the hydroxyl groups of cellulose with the fatty acids from triolein. The cutinase-catalyzed esterification of the surface of cotton fabric leads to modified cotton fabric that shows a significant increase of hydrophobicity) [Xiaoman 2016]; synthesis (use of enzyme for the synthesis of aliphatic esters. The maximum yield of ethyl caproate reaches 99.2% at a cutinase concentration of 50 U/ml, 40°C, and water content of 0.5%. The cutinase-catalyzed esterification displays strong tolerance for water content (up to 8%) and acid concentration (up to 0.8 M). Ester yields of more than 98% and 95% are achieved for acids of C3-C8 and alcohols of C1-C6, respectively) [Su 2016]; degradation (enzyme decreases the turbidity of poly(methyl acrylate) and poly(ethyl acrylate) dispersions. It favors the hydrolysis of poly(ethyl acrylate) over poly(methyl acrylate)) [Hong 2019]
Names used in Thermobifida fusca: cutinase [Eberl 2009]; Tfu_0883 [Silva 2011, Su 2015]; Cut1 [Herrero Acero 2011, Hegde 2013, Hegde 2014, Chen 2013, Danso 2018]; Cut2 [Hegde 2013, Hegde 2014]; cut-2.KW3 [Danso 2018]; cutinase 1 [Danso 2018]

Protein in Thermobifida cellulosilytica: Thc_Cut1 and Thc_Cut2 [Herrero Acero 2011]; cut1 (E9LVH8), cut2 (E9LVH9) (cut1 (E9LVH8): Cut1; gene cut1, the organsim harbors two cutinases; cut2 (E9LVH9): Cut2; gene cut2, the organism harbors two cutinases) [Chen 2013]; cut1 (E9LVH8), cut2 (E9LVH9) (cut1 (E9LVH8): Cut1; cut2 (E9LVH9): Cut2) [Herrero Acero 2013]; cut1 (E9LVH8) (isoform Cut1) [Ribitsch 2015, Pellis 2016]; cut2 (E9LVH9) [Danso 2018]; cut1 (E9LVH8) [Gamerith 2017]
Natural substrates and products in Thermobifida cellulosilytica: cutin + H2O -> cutin monomers (cutinases perform their catalysis in two discrete steps, with a covalent intermediate that links the catalytic serine to the carbonyl group of the ester being hydrolyzed) [Chen 2013]; cutinases are capable of catalyzing esterification and transesterification [Chen 2013]
Substrates and products in Thermobifida cellulosilytica: 4-nitrophenyl acetate + H2O -> 4-nitrophenol + acetate [Herrero Acero 2011, Chen 2013, Herrero Acero 2013, Ribitsch 2015]; 4-nitrophenyl butyrate + H2O -> 4-nitrophenol + butyrate [Herrero Acero 2011, Herrero Acero 2013]; substrate binding, modelling and docking study, overview [Herrero Acero 2011]; poly(ethylene terephthalate) + H2O -> mono-(2-hydroxyethyl) terephthalate + terephthalic acid (product: no formation of bis(2-hydroxyethyl) terephthalate, terephthalic acid is the major hydrolysis product for Thc_Cut1, whereas for Thc_Cut2, mono-(2-hydroxyethyl) terephthalate is the most abundant product) [Herrero Acero 2011]; cutin + H2O -> cutin monomers [Chen 2013]; bis(benzoyloxyethyl) terephthalate + H2O -> terephthalate + benzoic acid + 2-hydroxyethylbenzoate + mono-(2-hydroxyethyl) terephthalate + bis-(2-hydroxyethyl) terephthalate [Herrero Acero 2013]; bis(benzoyloxyethyl) terephthalate + H2O -> terephthalate + benzoic acid + 2-hydroxyethylbenzoate + mono-(2-hydroxyethyl) terephthalate + bis-(2-hydroxyethyl) terephthalate (product: product ratios of wild-type and mutant enzymes, overview) [Herrero Acero 2013]; polyethyleneterephthalate + H2O -> terephthalate + benzoic acid + 2-hydroxyethylbenzoate + mono-(2-hydroxyethyl)terephthalate + bis-(2-hydroxyethyl)terephthalate [Herrero Acero 2013]; polyethyleneterephthalate + H2O -> terephthalate + benzoic acid + 2-hydroxyethylbenzoate + mono-(2-hydroxyethyl)terephthalate + bis-(2-hydroxyethyl)terephthalate (product: product ratios of wild-type and mutant enzymes, overview) [Herrero Acero 2013]; 4-nitrophenyl butanoate + H2O -> 4-nitrophenol + butanoate [Ribitsch 2015]; dimethyl adipate + 1,4-butanediol -> ? [Pellis 2016]; dimethyl adipate + 1,4-decanediol -> ? [Pellis 2016]; dimethyl adipate + 1,4-hexanediol -> ? [Pellis 2016]; dimethyl adipate + 1,4-octanediol -> ? [Pellis 2016]; (ethylene terephthalate)n + H2O -> terephthalic acid + mono(2-hydroxyethyl)terephthalate + ? (hydrolysis of poly(ethylene terephthalate) (PET) is shown for all three enzymes (native Thc_Cut1 and two glycosylation site knockout mutants (Thc_Cut1_koAsn and Thc_Cut1_koST)) based on quantification of released products by HPLC and similar concentrations of released terephthalic acid (TPA) and mono(2-hydroxyethyl) terephthalate (MHET)) [Gamerith 2017]; poly(3-hydroxybutyrate-co-3-hydroxyvalerate) + H2O -> 3-hydroxybutyric acid + ? (poly(butylene succinate) is hydrolyzed to significantly higher extent than poly(3-hydroxybutyrate-co-3-hydroxyvalerate)) [Gamerith 2017]
Substrates and products in Thermobifida cellulosilytica: poly(butylene succinate) + H2O -> succinic acid + 1,4-butanediol + ? (poly(butylene succinate) is hydrolyzed to significantly higher extent than poly(3-hydroxybutyrate-co-3-hydroxyvalerate)) [Gamerith 2017]
KM in Thermobifida cellulosilytica: 0.127 mM for 4-nitrophenyl acetate (pH and temperature not specified in the publication) [Chen 2013]; 0.2 mM for 4-nitrophenyl acetate (pH and temperature not specified in the publication) [Chen 2013]; 0.8 mM for 4-nitrophenyl butyrate (pH 7.0, 25°C, recombinant isozyme) [Herrero Acero 2013]; 0.8 mM for 4-nitrophenyl acetate (pH 7.0, 25°C, recombinant mutant R187K) [Herrero Acero 2013]; 1 mM for 4-nitrophenyl butyrate (pH 7.0, 25°C, recombinant mutant R29N/A30V) [Herrero Acero 2013]; 1.1 mM for 4-nitrophenyl butyrate (pH 7.0, 25°C, recombinant mutant A30V) [Herrero Acero 2013]; 1.2 mM for 4-nitrophenyl acetate (pH 7.0, 25°C, recombinant mutant R19S) [Herrero Acero 2013]; 1.2 mM for 4-nitrophenyl acetate (pH 7.0, 25°C, recombinant mutant R19S/R29N/A30V) [Herrero Acero 2013]; 1.3 mM for 4-nitrophenyl acetate (pH 7.0, 25°C, recombinant mutant R29N) [Herrero Acero 2013]; 1.3 mM for 4-nitrophenyl acetate (pH 7.0, 25°C, recombinant mutant R29N/A30V) [Herrero Acero 2013]; 1.4 mM for 4-nitrophenyl butyrate (pH 7.0, 25°C, recombinant mutant R19S/R29N/A30V) [Herrero Acero 2013]; 1.5 mM for 4-nitrophenyl acetate (pH 7.0, 25°C, recombinant isozyme) [Herrero Acero 2013]; 1.5 mM for 4-nitrophenyl acetate (pH 7.0, 25°C, recombinant mutant Q65E) [Herrero Acero 2013]; 1.7 mM for 4-nitrophenyl acetate (pH 7.0, 25°C, recombinant mutant A30V) [Herrero Acero 2013]; 1.9 mM for 4-nitrophenyl acetate (pH 7.0, 25°C, recombinant mutant L183A) [Herrero Acero 2013]; 1.9 mM for 4-nitrophenyl acetate (pH 7.0, 25°C, recombinant wild-type isozyme) [Herrero Acero 2013]; 2 mM for 4-nitrophenyl butyrate (pH 7.0, 25°C, recombinant mutant R29N) [Herrero Acero 2013]; 2.1 mM for 4-nitrophenyl butyrate (pH 7.0, 25°C, recombinant mutant L183A) [Herrero Acero 2013]; 2.2 mM for 4-nitrophenyl butyrate (pH 7.0, 25°C, recombinant mutant R19S) [Herrero Acero 2013]; 2.6 mM for 4-nitrophenyl butyrate (pH 7.0, 25°C, recombinant mutant Q65E) [Herrero Acero 2013]; 3.4 mM for 4-nitrophenyl butyrate (pH 7.0, 25°C, recombinant wild-type isozyme) [Herrero Acero 2013]; 4 mM for 4-nitrophenyl butyrate (pH 7.0, 25°C, recombinant mutant R187K) [Herrero Acero 2013]; 0.8 mM for 4-nitrophenyl butanoate (wild-type, pH 7.0, 25°C) [Ribitsch 2015]; 0.8 mM for 4-nitrophenyl butanoate (fusion protein Cut1-HFB9b, pH 7.0, 25°C) [Ribitsch 2015]; 0.9 mM for 4-nitrophenyl butanoate (fusion protein Cut1-HFB7, pH 7.0, 25°C) [Ribitsch 2015]; 1.3 mM for 4-nitrophenyl butanoate (fusion protein Cut1-HFB4, pH 7.0, 25°C) [Ribitsch 2015]
KM in Thermobifida cellulosilytica: 1.4 mM for 4-nitrophenyl acetate (wild-type, pH 7.0, 25°C) [Ribitsch 2015]; 1.5 mM for 4-nitrophenyl acetate (fusion protein Cut1-HFB9b, pH 7.0, 25°C) [Ribitsch 2015]; 2.3 mM for 4-nitrophenyl acetate (fusion protein Cut1-HFB7, pH 7.0, 25°C) [Ribitsch 2015]; 2.4 mM for 4-nitrophenyl acetate (fusion protein Cut1-HFB4, pH 7.0, 25°C) [Ribitsch 2015]
kcat in Thermobifida cellulosilytica: 2.4 s-1 for 4-nitrophenyl acetate (pH and temperature not specified in the publication) [Chen 2013]; 211.9 s-1 for 4-nitrophenyl acetate (pH and temperature not specified in the publication) [Chen 2013]; 3-6 s-1 for 4-nitrophenyl acetate (pH 7.0, 25°C, recombinant mutant R19S) [Herrero Acero 2013]; 7 s-1 for 4-nitrophenyl acetate (pH 7.0, 25°C, recombinant mutant Q65E) [Herrero Acero 2013]; 15 s-1 for 4-nitrophenyl butyrate (pH 7.0, 25°C, recombinant mutant Q65E) [Herrero Acero 2013]; 16 s-1 for 4-nitrophenyl butyrate (pH 7.0, 25°C, recombinant wild-type isozyme) [Herrero Acero 2013]; 17 s-1 for 4-nitrophenyl acetate (pH 7.0, 25°C, recombinant wild-type isozyme) [Herrero Acero 2013]; 25 s-1 for 4-nitrophenyl acetate (pH 7.0, 25°C, recombinant mutant L183A) [Herrero Acero 2013]; 32 s-1 for 4-nitrophenyl butyrate (pH 7.0, 25°C, recombinant mutant L183A) [Herrero Acero 2013]; 35 s-1 for 4-nitrophenyl acetate (pH 7.0, 25°C, recombinant mutant R187K) [Herrero Acero 2013]; 76 s-1 for 4-nitrophenyl acetate (pH 7.0, 25°C, recombinant mutant R19S/R29N/A30V) [Herrero Acero 2013]; 79 s-1 for 4-nitrophenyl butyrate (pH 7.0, 25°C, recombinant mutant R187K) [Herrero Acero 2013]; 80 s-1 for 4-nitrophenyl butyrate (pH 7.0, 25°C, recombinant mutant R19S) [Herrero Acero 2013]; 100 s-1 for 4-nitrophenyl acetate (pH 7.0, 25°C, recombinant mutant R29N/A30V) [Herrero Acero 2013]; 136 s-1 for 4-nitrophenyl butyrate (pH 7.0, 25°C, recombinant mutant R19S/R29N/A30V) [Herrero Acero 2013]; 173 s-1 for 4-nitrophenyl butyrate (pH 7.0, 25°C, recombinant mutant R29N/A30V) [Herrero Acero 2013]; 183 s-1 for 4-nitrophenyl butyrate (pH 7.0, 25°C, recombinant mutant A30V) [Herrero Acero 2013]; 191 s-1 for 4-nitrophenyl butyrate (pH 7.0, 25°C, recombinant mutant R29N) [Herrero Acero 2013]; 207 s-1 for 4-nitrophenyl acetate (pH 7.0, 25°C, recombinant mutant R29N) [Herrero Acero 2013]; 260 s-1 for 4-nitrophenyl acetate (pH 7.0, 25°C, recombinant mutant A30V) [Herrero Acero 2013]; 327 s-1 for 4-nitrophenyl butyrate (pH 7.0, 25°C, recombinant isozyme) [Herrero Acero 2013]; 436 s-1 for 4-nitrophenyl acetate (pH 7.0, 25°C, recombinant isozyme) [Herrero Acero 2013]; 49 s-1 for 4-nitrophenyl butanoate (fusion protein Cut1-HFB9b, pH 7.0, 25°C) [Ribitsch 2015]; 86 s-1 for 4-nitrophenyl butanoate (fusion protein Cut1-HFB4, pH 7.0, 25°C) [Ribitsch 2015]; 99 s-1 for 4-nitrophenyl acetate (fusion protein Cut1-HFB4, pH 7.0, 25°C) [Ribitsch 2015]; 105 s-1 for 4-nitrophenyl acetate (fusion protein Cut1-HFB9b, pH 7.0, 25°C) [Ribitsch 2015]
kcat in Thermobifida cellulosilytica: 112 s-1 for 4-nitrophenyl butanoate (fusion protein Cut1-HFB7, pH 7.0, 25°C) [Ribitsch 2015]; 129 s-1 for 4-nitrophenyl acetate (fusion protein Cut1-HFB7, pH 7.0, 25°C) [Ribitsch 2015]; 325 s-1 for 4-nitrophenyl butanoate (wild-type, pH 7.0, 25°C) [Ribitsch 2015]; 363 s-1 for 4-nitrophenyl acetate (wild-type, pH 7.0, 25°C) [Ribitsch 2015]
kcat/KM in Thermobifida cellulosilytica: 5 mM-1 s-1 for 4-nitrophenyl acetate (pH 7.0, 25°C, recombinant mutant Q65E) [Herrero Acero 2013]; 5 mM-1 s-1 for 4-nitrophenyl butyrate (pH 7.0, 25°C, recombinant wild-type isozyme) [Herrero Acero 2013]; 9 mM-1 s-1 for 4-nitrophenyl acetate (pH 7.0, 25°C, recombinant wild-type isozyme) [Herrero Acero 2013]; 13 mM-1 s-1 for 4-nitrophenyl acetate (pH 7.0, 25°C, recombinant mutant L183A) [Herrero Acero 2013]; 30 mM-1 s-1 for 4-nitrophenyl acetate (pH 7.0, 25°C, recombinant mutant R19S) [Herrero Acero 2013]; 44 mM-1 s-1 for 4-nitrophenyl acetate (pH 7.0, 25°C, recombinant mutant R187K) [Herrero Acero 2013]; 65 mM-1 s-1 for 4-nitrophenyl acetate (pH 7.0, 25°C, recombinant mutant R19S/R29N/A30V) [Herrero Acero 2013]; 76 mM-1 s-1 for 4-nitrophenyl acetate (pH 7.0, 25°C, recombinant mutant R29N/A30V) [Herrero Acero 2013]; 153 mM-1 s-1 for 4-nitrophenyl acetate (pH 7.0, 25°C, recombinant mutant A30V) [Herrero Acero 2013]; 159 mM-1 s-1 for 4-nitrophenyl acetate (pH 7.0, 25°C, recombinant mutant R29N) [Herrero Acero 2013]; 291 mM-1 s-1 for 4-nitrophenyl acetate (pH 7.0, 25°C, recombinant isozyme) [Herrero Acero 2013]; 425 mM-1 s-1 for 4-nitrophenyl butyrate (pH 7.0, 25°C, recombinant isozyme) [Herrero Acero 2013]; 42 mM-1 s-1 for 4-nitrophenyl acetate (fusion protein Cut1-HFB4, pH 7.0, 25°C) [Ribitsch 2015]; 55 mM-1 s-1 for 4-nitrophenyl acetate (fusion protein Cut1-HFB7, pH 7.0, 25°C) [Ribitsch 2015]; 62 mM-1 s-1 for 4-nitrophenyl butanoate (fusion protein Cut1-HFB9b, pH 7.0, 25°C) [Ribitsch 2015]; 68 mM-1 s-1 for 4-nitrophenyl butanoate (fusion protein Cut1-HFB4, pH 7.0, 25°C) [Ribitsch 2015]; 71 mM-1 s-1 for 4-nitrophenyl acetate (fusion protein Cut1-HFB9b, pH 7.0, 25°C) [Ribitsch 2015]; 130 mM-1 s-1 for 4-nitrophenyl butanoate (fusion protein Cut1-HFB7, pH 7.0, 25°C) [Ribitsch 2015]; 291 mM-1 s-1 for 4-nitrophenyl acetate (wild-type, pH 7.0, 25°C) [Ribitsch 2015]; 406 mM-1 s-1 for 4-nitrophenyl butanoate (wild-type, pH 7.0, 25°C) [Ribitsch 2015]
Function in Thermobifida cellulosilytica: evolution (cutinases are serine hydrolases that belong to the alpha/beta-hydrolase superfamily, which is divided into 2 eukaryotic and one prokaryotic subgroup, phylogenetic tree, overview. They possess a classical Ser-His-Asp catalytic triad, in which the catalytic serine is exposed to solvent. Because cutinases lack the hydrophobic lid that covers the active site serine in true lipases, the cutinase active site is large enough to accommodate the high-molecular-weight substrate cutin, and some of them can also hydrolyse high-molecular-weight synthetic polyesters) [Chen 2013]; the enzyme possesses a classical Ser-His-Asp catalytic triad, in which the catalytic serine is exposed to solvent [Chen 2013]; evolution (modeling and comparison of the structures of the two closely related cutinases Thc_Cut1 and Thc_Cut2 from Thermobifida cellulosilytica DSM44535 reveal that dissimilarities in their electrostatic and hydrophobic surface properties in the vicinity to the active site might be responsible for pronounced differences in hydrolysis efficiencies of polyester (i.e., PET, polyethyleneterephthalate), isozyme Thc_Cut2 hydrolyzes PET much less efficiently than Thc_Cut1) [Herrero Acero 2013]; evolution (modeling and comparison of the structures of the two closely related cutinases Thc_Cut1 and Thc_Cut2 from Thermobifida cellulosilytica DSM44535 reveal that dissimilarities in their electrostatic and hydrophobic surface properties in the vicinity to the active site might be responsible for pronounced differences in hydrolysis efficiencies of polyester (i.e., PET, polyethyleneterephthalate), Thc_Cut2 hydrolyzes PET much less efficiently than Thc_Cut1) [Herrero Acero 2013]; a search algorithm that allows the in silico identification of PET hydrolase gene candidates from genomes and metagenomes is developed. 504 novel possible enzyme candidates in the UniProtKB and nonredundant RefSeq databases and the metagenomic database available in the NCBI database are identified [Danso 2018]
Localisation in Thermobifida cellulosilytica: extracellular [Chen 2013]
Post-translational modification in Thermobifida cellulosilytica: glycoprotein [Gamerith 2017]
Variants in Thermobifida cellulosilytica: the cutinase id fused with binding modules from Hypocrea jecorina cellobiohydrolase I (CBM) and Alcaligenes faecalis polyhydroxyalkanoate depolymerase (PBM), respectively. The adsorption of the fusion enzymes to PET is increased, and PET hydrolysis activity of one of the fusions (Thc_Cut1 + CBM) is enhanced 3.8fold [Chen 2013]; the cutinase is fused with binding modules from Hypocrea jecorina cellobiohydrolase I (CBM) and Alcaligenes faecalis polyhydroxyalkanoate depolymerase (PBM), respectively. The adsorption of the fusion enzymes to PET is increased, and PET hydrolysis activity of one of the fusions (Thc_Cut1 + CBM) is enhanced 3.8fold [Chen 2013]; R19SS (the mutant shows strongly increased PET hydrolysis activity compared to the wild-type enzyme) [Chen 2013]; R29SS (the mutant shows strongly increased PET hydrolysis activity compared to the wild-type enzyme) [Chen 2013]; A30V (site-directed mutagenesis, mutation of isozyme Cut2 to the analogue residue of isozyme Cut1, the mutant shows increased catalytic efficiency with polyethyleneterephthalate and higher kcat/KM values on soluble substrates compared to the wild-type enzyme) [Herrero Acero 2013]; L183A (site-directed mutagenesis, mutation of isozyme Cut2 to the analogue residue of isozyme Cut1, the mutant shows slightly increased catalytic efficiency with 4-nitrophenyl ester substrates compared to the wild-type enzyme) [Herrero Acero 2013]; exchange of the positively charged arginine (Arg19 and Arg29) located on the enzyme surface to the non-charged amino acids serine and asparagine strongly increased the hydrolysis activity for bis(benzoyloxyethyl)terephthalate and polyethyleneterephthalate. In contrast, exchange of the uncharged glutamine (Glu65) by the negatively charged glutamic acid lead to a complete loss of hydrolysis activity on polyethyleneterephthalate films [Herrero Acero 2013]; Q65E (site-directed mutagenesis, mutation of isozyme Cut2 to the analogue residue of isozyme Cut1, the mutant shows slightly reduced catalytic efficiency with 4-nitrophenyl ester substrates compared to the wild-type enzyme) [Herrero Acero 2013]; R187K (site-directed mutagenesis, mutation of isozyme Cut2 to the analogue residue of isozyme Cut1, the mutant shows increased catalytic efficiency with 4-nitrophenyl ester substrates compared to the wild-type enzyme) [Herrero Acero 2013]; R19S (site-directed mutagenesis, mutation of isozyme Cut2 to the analogue residue of isozyme Cut1) [Herrero Acero 2013]

References:
[Du 2007] Du, G.C.; Zhang, S.L.; Hua, Z.Z.; Zhu, Y.; Chen, J. Enhanced cutinase production with Thermobifida fusca by two-stage pH control strategy (2007), Biotechnol. J., 2, 365-369.
[Eberl 2009] Eberl, A.; Heumann, S.; Brueckner, T.; Araujo, R.; Cavaco-Paulo, A.; Kaufmann, F.; Kroutil, W.; Guebitz, G.M. Enzymatic surface hydrolysis of poly(ethylene terephthalate) and bis(benzoyloxyethyl) terephthalate by lipase and cutinase in the presence of surface active molecules (2009), J. Biotechnol., 143, 207-212.
[Silva 2011] Silva, C.; Da, S.; Silva, N.; Matama, T.; Araujo, R.; Martins, M.; Chen, S.; Chen, J.; Wu, J.; Casal, M.; Cavaco-Paulo, A. Engineered Thermobifida fusca cutinase with increased activity on polyester substrates (2011), Biotechnol. J., 6, 1230-1239.
[Chen 2010] Chen, S.; Su, L.; Billig, S.; Zimmermann, W.; Chen, J.; Wu, J. Biochemical characterization of the cutinases from Thermobifida fusca (2010), J. Mol. Catal. B, 63, 121-127.
[Herrero Acero 2011] Herrero Acero, E.; Ribitsch, D.; Steinkellner, G.; Gruber, K.; Greimel, K.; Eiteljoerg, I.; Trotscha, E.; Wei, R.; Zimmermann, W.; Zinn, M.; Cavaco-Paulo, A.; Freddi, G.; Schwab, H.; Guebitz, G. Enzymatic surface hydrolysis of PET: Effect of structural diversity on kinetic properties of cutinases from Thermobifida (2011), Macromolecules, 44, 4632-4640.
[Hegde 2013] Hegde, K.; Veeranki, V.D. Production optimization and characterization of recombinant cutinases from Thermobifida fusca sp. NRRL B-8184 (2013), Appl. Biochem. Biotechnol., 170, 654-675.
[Hegde 2014] Hegde, K.; Dasu, V.V. Structural stability and unfolding properties of cutinases from Thermobifida fusca (2014), Appl. Biochem. Biotechnol., 174, 803-819.
[Su 2013] Su, L.; Woodard, R.W.; Chen, J.; Wu, J. Extracellular location of Thermobifida fusca cutinase expressed in Escherichia coli BL21(DE3) without mediation of a signal peptide (2013), Appl. Environ. Microbiol., 79, 4192-4198.
[Chen 2013] Chen, S.; Su, L.; Chen, J.; Wu, J. Cutinase: characteristics, preparation, and application (2013), Biotechnol. Adv., 31, 1754-1767.
[Herrero Acero 2013] Herrero Acero, E.; Ribitsch, D.; Dellacher, A.; Zitzenbacher, S.; Marold, A.; Steinkellner, G.; Gruber, K.; Schwab, H.; Guebitz, G.M. Surface engineering of a cutinase from Thermobifida cellulosilytica for improved polyester hydrolysis (2013), Biotechnol. Bioeng., 110, 2581-2590.
[Su 2012] Su, L.; Chen, S.; Yi, L.; Woodard, R.W.; Chen, J.; Wu, J. Extracellular overexpression of recombinant Thermobifida fusca cutinase by alpha-hemolysin secretion system in E. coli BL21(DE3) (2012), Microb. Cell Fact., 11, 8-8.
[Ribitsch 2015] Ribitsch, D.; Herrero Acero, E.; Przylucka, A.; Zitzenbacher, S.; Marold, A.; Gamerith, C.; Tscheliessnig, R.; Jungbauer, A.; Rennhofer, H.; Lichtenegger, H.; Amenitsch, H.; Bonazza, K.; Kubicek, C.P.; Druzhinina, I.S.; Guebitz, G.M. Enhanced cutinase-catalyzed hydrolysis of polyethylene terephthalate by covalent fusion to hydrophobins (2015), Appl. Environ. Microbiol., 81, 3586-3592 .
[Danso 2018] Danso, D.; Schmeisser, C.; Chow, J.; Zimmermann, W.; Wei, R.; Leggewie, C.; Li, X.; Hazen, T.; Streit, W.R. New insights into the function and global distribution of polyethylene terephthalate (PET)-degrading bacteria and enzymes in marine and terrestrial metagenomes (2018), Appl. Environ. Microbiol., 84, e02773-17 .
[Xiaoman 2016] Xiaoman, Z.; Teresa, M.; Artur, R.; Carla, S.; Jing, W.; Jiajia, F.; Artur, C. Cutinase promotes dry esterification of cotton cellulose (2016), Biotechnol. Prog., 32, 60-65 .
[Pellis 2016] Pellis, A.; Ferrario, V.; Zartl, B.; Brandauer, M.; Gamerith, C.; Herrero Acero, E.; Ebert, C.; Gardossi, L.; Guebitz, G. Enlarging the tools for efficient enzymatic polycondensation Structural and catalytic features of cutinase 1 from Thermobifida cellulosilytica (2016), Catal. Sci. Technol., 6, 3430-3442 .
[Su 2016] Su, L.; Hong, R.; Guo, X.; Wu, J.; Xia, Y. Short-chain aliphatic ester synthesis using Thermobifida fusca cutinase (2016), Food Chem., 206, 131-136 .
[Gamerith 2017] Gamerith, C.; Vastano, M.; Ghorbanpour, S.M.; Zitzenbacher, S.; Ribitsch, D.; Zumstein, M.T.; Sander, M.; Herrero Acero, E.; Pellis, A.; Guebitz, G.M. Enzymatic degradation of aromatic and aliphatic polyesters by P. pastoris expressed cutinase 1 from Thermobifida cellulosilytica (2017), Front. Microbiol., 8, 938 .
[Su 2015] Su, L.; Yu, L.; Xu, C.; Wu, J. Extracellular expression of Thermobifida fusca cutinase with pelB signal peptide depends on more than type II secretion pathway in Escherichia coli (2015), J. Biotechnol., 204, 47-52 .
[Hong 2019] Hong, R.; Su, L.; Wu, J. Cutinases catalyze polyacrylate hydrolysis and prevent their aggregation (2019), Polym. Degrad. Stab., 159, 23-30 .